Pathway figure: Simplified gibberellic acid (GA) biosynthesis and signaling pathway in plants, and abundance of GA profiles in aerial tissues derived from crown buds of glyphosate-treated leafy spurge
Paper: Glyphosate’s impact on vegetative growth in leafy spurge identifies molecular processes and hormone cross-talk associated with increased branching. Münevver Doğramacı, et al. BMC Genomics. 2015;16(1):395. PMC4437557, F5

Caption: Simplified gibberellic acid (GA) biosynthesis and signaling pathway in plants, and abundance of GA profiles in aerial tissues derived from crown buds of glyphosate-treated leafy spurge. (a) GA biosynthesis occurs in three stages in different subcellular compartments: cyclization of geranylgeranyl diphosphate by copalyl diphosphate synthase (CPS) and ent-kaurene synthase (KS) to produce ent-kaurene in the plastids; conversion of ent-kaurene into GA12 via cytochrome P450 monooxygenases (e.g., KO, KAO) in the endoplasmic reticulum (ER); conversion of GA12 to bioactive forms of GA (e.g., GA1 and GA4 indicated with blue text) in the cytosol via 13-hydroxylation pathway or non-hydroxylation pathway. Red italic text indicates the genes involved in particular step/s of the pathway. (b) Abundance of GA precursors (GA19, GA24, GA53) and catabolism products (GA34). Data represent the mean of four biological replicates obtained from lyophilized tissue (DW), ‘nd’ indicates ‘not detectable’; vertical bars indicate ± SE of the mean
